Organism: Xanthomonas oryzae pv. oryzae (strain KACC10331 / KXO85)

Sub-pathway: AMP from IMP
Step 1 of 2: Adenylosuccinate synthetase, gene purA (XOO0915), UniProt Q5H4F2, EC 6.3.4.4
  IMP + L-aspartate + GTP = N(6)-(1,2-dicarboxyethyl)-AMP + GDP + phosphate + 2 H(+) [RHEA:15753]
  Cofactors: Mg(2+)
  Location: Cytoplasm
  Function: Plays an important role in the de novo pathway of purine nucleotide biosynthesis. Catalyzes the first committed step in the biosynthesis of AMP from IMP.
  Evidence for the pathway: by sequence model

Pathway: AMP biosynthesis via de novo pathway (purine metabolism) in Xanthomonas oryzae pv. oryzae (strain KACC10331 / KXO85).
